Core components of the Hippo signaling pathway and their upstream regulators
The Hippo Signaling Pathway, Reactive Oxygen Species Production, and Oxidative Stress: A Two-Way Traffic Regulation. Bella Amanda, et al. Cells. 2024 Nov;13(22). PMC11592687, F1

Core components of the Hippo signaling pathway and their upstream regulators. Upstream regulators of Hippo signaling pathway. Activated MST1/2 phosphorylates LATS1/2, facilitated by SAV1 and Mob1. Then, LATS1/2 will phosphorylate YAP and TAZ, leading to cytoplasmic retention and inhibition/degradation

Possible Homo sapiens genes, matched automatically to the figure's text: NF2, SAV1, MST1, RHO, LATS2, LATS1
